Metabolic pathways in propionibacteria
Enhancement of 1,4-Dihydroxy-2-Naphthoic Acid Production by Propionibacterium freudenreichii ET-3 Fed-Batch Culture . Keisuke Furuichi, et al. Appl Environ Microbiol. 2007 May;73(10):3137-3143. PMC1907098, F2

Metabolic pathways in propionibacteria. (A) Metabolic pathway under anaerobic conditions, as reported by Piveteau () and Wood (). (B) Metabolic pathway under aerobic conditions, as reported by Wood () and Ye et al. (). CoA, coenzyme A.

Text mining of the figure suggests these Homo sapiens genes: MAEA
